Subunit: CEBPD
Organism: Homo sapiens

Complexes listed under this subunit:
1. bZIP transcription factor complex, CEBPD-CEBPD: CEBPD x2 [ComplexPortal; PMID 20102225, 23661758, 14755292, 28186491, 24155666]